Indoximod mechanisms of action
Indoximod: An Immunometabolic Adjuvant That Empowers T Cell Activity in Cancer. Eric Fox, et al. Front Oncol. 2018;8:370. PMC6141803, F2

Indoximod mechanisms of action. Tryptophan catabolism proceeds through pathways leading to serotonin or NAD production, the latter through the kynurenine pathway which handles ~95% of Trp catabolism in mammals. Indoximod is a Trp mimetic which mTORC1 interprets as L-Trp under conditions of high Trp catabolism and autophagy. Thus, the drug acts to block the suppressive signal on mTORC1 function generated by IDO/TDO activity. Other suggested mechanisms of action include an indirect suppression of IDO2 activity; a modulation of kynurenine-regulated AHR function, which may also influence feedback on IDO1 expression and activity; and an influence on gut microbial physiology influencing systemic immunity (see the text).

Automatic matches of the figure's words to Homo sapiens gene names (unchecked): IDO2, IDO1, AHR, KMO
Automatic matches of the figure's words to Mus musculus gene names (unchecked): Ido2, Ido1, Ahr, Kmo
